iCN900: Intracellular demand
Organism: Clostridioides difficile 630
1 reaction.

Boundary reactions, cytosol, leaves the system: Biomass: total.